One subsystem of iCstr1054FB23 (BioModels MODEL2304270001), a genome-scale metabolic model of Corynebacterium striatum: 9 reactions and 8 genes.

1. 3-hydroxycinnamate hydroxylase, EC 1.14.13.127
   3-hydroxycinnamic acid + H+ + Nicotinamide adenine dinucleotide - reduced + O2 -> 2,3-dihydroxicinnamic acid + H2O + Nicotinamide adenine dinucleotide  (default)
   Genes: I6I11_08980

2. 2,3-dihydroxycinnamate 1,2-dioxygenase, EC 1.13.11.16
   2,3-dihydroxicinnamic acid + O2 -> H+ + 2-hydroxy-6-ketononatrienedioate  (default)

3. 3-oxoadipyl-CoA thiolase, EC 2.3.1.16, 2.3.1.174
   Coenzyme A + 3-Oxoadipyl-CoA -> Acetyl-CoA + Succinyl-CoA  (default)
   Genes: I6I11_08690

4. 4-hydroxy-2-oxopentanoate aldolase, EC 4.1.2.n4, 4.1.3.39
   4-Hydroxy-2-oxopentanoate -> Acetaldehyde + Pyruvate  (default)

5. Phenylalanine transaminase, EC 2.6.1.1, 2.6.1.5, 2.6.1.57, 2.6.1.9
   2-Oxoglutarate + L-Phenylalanine <-> L-Glutamate + Phenylpyruvate  (default)
   Genes: I6I11_07460 or I6I11_12095 or I6I11_12780

6. L-Phenylalanine carboxy-lyase, EC 4.1.1.28, 4.1.1.53
   H+ + L-Phenylalanine -> CO2 + Phenethylamine  (default)

7. Phenethylamine oxidase, EC 1.4.3.21, 1.4.3.22, 1.4.3.4, 1.4.3.6
   H2O + O2 + Phenethylamine -> Hydrogen peroxide + Ammonium + Phenylacetaldehyde  (default)
   Genes: I6I11_12875

8. Aldehyde dehydrogenase (phenylacetaldehyde, NAD), EC 1.2.1.39, 1.2.1.5
   H2O + Nicotinamide adenine dinucleotide + Phenylacetaldehyde <-> 2 H+ + Nicotinamide adenine dinucleotide - reduced + Phenylacetic acid  (default)
   Genes: I6I11_07350

9. Phenylacetate-CoA ligase, EC 6.2.1.30
   ATP + Coenzyme A + Phenylacetic acid -> AMP + Phenylacetyl-CoA + Diphosphate  (default)
   Genes: I6I11_08645

Genes: I6I11_08980, I6I11_08690, I6I11_07350, I6I11_08645, I6I11_12875, I6I11_07460, I6I11_12095, I6I11_12780

Subsystem: Phenylalanine metabolism